MNXR151151: 5-carboxymethyl-2-hydroxymuconate delta2,delta4-2-oxo,delta3-isomerase

Reaction: (2Z,4E)-5-hydroxypenta-2,4-diene-1,2,5-tricarboxylic acid = 5-Carboxy-2-oxohept-3-enedioate
Mass and charge balanced.
Compounds:
- (2Z,4E)-5-hydroxypenta-2,4-diene-1,2,5-tricarboxylic acid (MNXM727083; chebi:2040), C8H8O7, charge 0, SMILES O=C(O)C/C(=C/C=C(/O)C(=O)O)C(=O)O
- 5-Carboxy-2-oxohept-3-enedioate (MNXM730307; keggC:C04052), C8H8O7, charge 0, SMILES O=C(O)CC(/C=C\C(=O)C(=O)O)C(=O)O
EC numbers: 5.3.3.10 (5-carboxymethyl-2-hydroxymuconate Delta-isomerase)

The same reaction in each source database:
- KEGG R04379 (5-carboxymethyl-2-hydroxymuconate delta2,delta4-2-oxo,delta3-isomerase): 5-Carboxymethyl-2-hydroxymuconate <=> 5-Carboxy-2-oxohept-3-enedioate
